ATP + D-Ribose 5-phosphate = AMP + D-5-Phospho-ribosyl 1-diphosphate ( Purine nucleotides and Nucleosides metabolism )

Organism: Homo sapiens
Source: INOH (Pathway Commons 12)

Steps:

Step 1. Phosphorylation
Equation: AMP + D-5-Phospho-ribosyl 1-diphosphate <=> D-Ribose 5-phosphate + ATP
Takes place in: cell
Enzyme or catalyst: PRPS2 | PRPS1L1 | PRPS1
Where:
  D-5-Phospho-ribosyl 1-diphosphate = 5-O-phosphono-alpha-D-ribofuranosyl diphosphate
Follows, from another pathway: ATP + D-Ribose 5-phosphate = AMP + D-5-Phospho-ribosyl 1-diphosphate ( Purine nucleotides and Nucleosides metabolism )

Genes (2): PRPS1L1, PRPS2
Rattus norvegicus genes: Prps1